Molybdopterin biosynthesis in Bradyrhizobium diazoefficiens (strain JCM 10833 / BCRC 13528 / IAM 13628 / NBRC 14792 / USDA 110)

Class: Cofactor biosynthesis

Member: GTP 3',8-cyclase, gene moaA (bll3752), UniProt Q89NT2, EC 4.1.99.22
  GTP + AH2 + S-adenosyl-L-methionine = (8S)-3',8-cyclo-7,8-dihydroguanosine 5'-triphosphate + 5'-deoxyadenosine + L-methionine + A + H(+) [RHEA:49576]
  Cofactors: [4Fe-4S] cluster
  Function: Catalyzes the cyclization of GTP to (8S)-3',8-cyclo-7,8-dihydroguanosine 5'-triphosphate.
  Evidence for the pathway: by sequence model
Member: Cyclic pyranopterin monophosphate synthase, gene moaC (blr4811), UniProt P94328, EC 4.6.1.17
  (8S)-3',8-cyclo-7,8-dihydroguanosine 5'-triphosphate = cyclic pyranopterin phosphate + diphosphate [RHEA:49580]
  Evidence for the pathway: by sequence model
